Relations of Homo sapiens ALG6 in KEGG, through Pathway Commons
The pairs below are inferred automatically from reactions and complexes. Any citations are for those, not for the pair itself.

ALG6 catalyses a step that follows the step catalysed by PIGB; PIGV.
ALG6 catalyses a step that precedes the step catalysed by PIGB; PIGV.